# PTPN4 (protein tyrosine phosphatase non-receptor type 4)

Organism: Homo sapiens
Source: DEPOD

Protein substrates and sites (1):
- CD247 (CD247 molecule): (in vitro and in vivo); PMID 18614237
